Unknown, corolla
Nicotiana attenuata, GreenCells

Tissue: corolla

Markers from single-cell data (mRNA) (900):
- LOC109239822
- LOC109242993
- LOC109234057
- SAUR32_10
- A4A49_16953
- LOC109234586
- LOC109230009
- LOC109238753
- LOC109222924
- LOC109218463
- LOC109206584
- LOC109243739
- LOC109225657
- LOC109205397
- LOC109211888 (serine/threonine-protein kinase At5g01020-like)
- LOC109213747
- LOC109231139
- LOC109205301
- LOC109240692
- LOC109236650
- LOC109209684 (dehydration-responsive element-binding protein 1E-like)
- LOC109217054
- NHL3_0
- LOC109241070
- LOC109225815
- SAUR32_5
- LOC109225369
- LOC109210527
- LOC109243138
- LOC109206007
- LOC109217188
- LOC109244998
- LOC109229691
- LOC109230940
- LOC109207063
- LOC109242364
- LOC109241637
- LOC109232056
- LOC109241198
- LOC109229264
- LOC109221085 (glycine-rich domain-containing protein 2-like)
- LOC109221658
- LOC109230500
- LOC109208587
- LOC109214594 (probable WRKY transcription factor 17)
- LOC109243740
- LOC109218239
- LOC109213426
- LOC109213858
- LOC109208243
- LOC109210220 (BTB/POZ domain-containing protein At5g41330)
- LOC109215659
- LOC109242776
- LOC109226950 (leucine-rich repeat receptor-like serine/threonine/tyrosine-protein kinase SOBIR1)
- LOC109240689 (probable galacturonosyltransferase 13)
- LOC109213832
- LOC109223622
- LOC109225826
- LOC109206008
- LOC109243385
- LOC109226802
- LOC109237951
- LOC109212207
- LOC109224916
- LOC109236753
- LOC109224025
- LOC109211553
- LOC109235254
- LOC109206850
- LOC109216478 (uncharacterized LOC109216478)
- LOC109209072
- LOC109239009
- A4A49_31596
- LOC109212656 (probable calcium-binding protein CML18)
- LOC109227291
- LOC109242208
- LOC109228880
- LOC109228699 (F-box protein At1g30200-like)
- LOC109227304
- LOC109230505
- LOC109244974
- LOC109225339
- LOC109219963
- LOC109207982
- LOC109239820 (classical arabinogalactan protein 9-like)
- LOC109210474 (heat shock factor protein HSF24)
- LOC109225304
- LOC109205671
- LOC109216527 (probable protein phosphatase 2C 25)
- LOC109215786
- LOC109207481
- LOC109222814
- LOC109233125
- LOC109220914
- LOC109239425
- LOC109235243
- LOC109215718
- LOC109229188
- LOC109215227
- A4A49_16180
- LOC109233149
- LOC109238935 (allene oxide synthase 1, chloroplastic)
- LOC109212014
- LOC109211123
- LOC109212033
- LOC109231625
- LOC109227193 (uncharacterized protein At1g04910-like)
- LOC109217977
- LOC109215626
- LOC109232876
- LOC109231204
- LOC109211171
- LOC109212966 (probable galacturonosyltransferase-like 10)
- LOC109214099
- LOC109230421
- LOC109223501
- LOC109223822 (probable WRKY transcription factor 40)
- A4A49_29247
- LOC109238755
- LOC109206065
- LOC109214311
- LOC109212625
- LOC109224107
- LOC109214617
- LOC109225205
- LOC109242310
- LOC109209659
- A4A49_26226
- A4A49_62791
- LOC109214106
- LOC109215240
- LOC109229112
- LOC109213510
- LOC109216623
- LOC109208831
- LOC109237796 (transcription factor bHLH35)
- LOC109238574
- LOC109237371
- LOC109231977
- LOC109234615
- LOC109211240 (probable receptor-like protein kinase At5g47070)
- LOC109214251
- LOC109205691
- LOC109213847
- LOC109206000
- LOC109209340
- LOC109241678
- LOC109231722
- UBQ10_2
- LOC109210647 (calcium-binding protein PBP1-like)
- LOC109229544
- LOC109220079
- LOC109206786
- LOC109229626
- LOC109238980
- LOC109210760
- LOC109216657
- A4A49_64938
- LOC109211793
- LOC109207508
- LOC109213655
- LOC109212216
- LOC109225984
- LOC109231285
- LOC109213026
- LOC109238559
- LOC109206913
- LOC109239344
- LOC109221283
- LOC109235164
- LOC109220414
- LOC109239195
- LOC109213588
- LOC109220784
- LOC109214105
- LOC109237975
- LOC109232554
- LOC109217313
- LOC109217937
- LOC109217118
- LOC109241684
- LOC109240174 (RHOMBOID-like protein 2)
- LOC109225166
- LOC109237432
- LOC109232635
- LOC109226743
- LOC109237210
- LOC109240641
- LOC109210943
- LOC109205646
- LOC109241739
- LOC109244041
- LOC109226687
- LOC109236623
- LOC109236713 (probable protein phosphatase 2C 25)
- LOC109217403
- LOC109231814
- LOC109209257
- LOC109235369
- LOC109205300 (putative calcium-binding protein CML19)
- LOC109243960 (uncharacterized LOC109243960)
- LOC109241755
- LOC109205302
- LOC109206947
- LOC109219676
- LOC109228533 (calcium-binding protein CAST-like)
- LOC109213027
- LOC109225289
- LOC109220793
- LOC109211938
- LOC109205955
- LOC109228768
- LOC109206946
- LOC109231148
- LOC109239879
- LOC109244530
- LOC109241813
- LOC109215029
- LOC109209448
- LOC109219675
- LOC109228864
- LOC109229289 (probable WRKY transcription factor 26)
- LOC109241794
- LOC109227382
- LOC109226585
- LOC109220268
- LOC109210540
- LOC109208713
- LOC109224506
- LOC109228767
- LOC109234347
- LOC109225257
- LOC109206736
- LOC109242266
- LOC109234024
- LOC109228369
- LOC109244242 (rapid alkalinization factor)
- LOC109233416
- LOC109228510
- LOC109212483
- LOC109207933
- LOC109241888
- LOC109213150
- LOC109232153
- LOC109241892
- LOC109231764
- LOC109210646
- LOC109214635
- LOC109213190
- LOC109205243
- LOC109227123
- LOC109244861
- LOC109225196
- A4A49_01936
- LOC109213954
- LOC109210367
- LOC109213650
- LOC109226037
- LOC109235595 (protein EARLY RESPONSIVE TO DEHYDRATION 15-like)
- LOC109215973
- LOC109240453
- LOC109229908
- LOC109208179
- LOC109218420
- LOC109213482
- LOC109238104 (uncharacterized LOC109238104)
- LOC109223243
- LOC109232558
- LOC109225256 (superoxide dismutase [Cu-Zn])
- LOC109233047
- LOC109227105 (CBL-interacting serine/threonine-protein kinase 11-like)
- LOC109230814
- LOC109208358
- LOC109219396
- LOC109232131
- LOC109210829
- LOC109228522
- LOC109213784
- LOC109243343
- LOC109232888
- LOC109219726
- LOC109244056
- LOC109220916
- LOC109226390
- LOC109231230
- LOC109220075
- LOC109225466
- LOC109217653
- LOC109214614
- LOC109230853
- LOC109211841
- LOC109214180
- LOC109216709
- LOC109240660
- LOC109207856
- LOC109241361
- LOC109213439 (probable calcium-binding protein CML49)
- LOC109238972
- LOC109210732
- LOC109242247
- LOC109224851
- LOC109243745
- LOC109215281
- LOC109219970 (protein phosphatase 2C 37-like)
- LOC109217917
- LOC109210407
- LOC109216835
- LOC109240610
- A4A49_41915
- LOC109217231
- LOC109213980
- LOC109244645
- LOC109215018 (probable alpha,alpha-trehalose-phosphate synthase [UDP-forming] 7)
- LOC109229064
- LOC109213132 (AAA-ATPase At2g46620-like)
- LOC109206652
- LOC109221070
- LOC109216200
- LOC109215078
- LOC109217867
- LOC109207548
- LOC109208214
- LOC109232151
- LOC109222090 (scarecrow-like protein 30)
- LOC109227341
- LOC109242386
- LOC109216168
- LOC109243577
- LOC109218244
- LOC109214797
- LOC109242891
- LOC109206919
- LOC109225192
- LOC109238435
- LOC109214427
- LOC109223419
- LOC109206179
- LOC109217658
- LOC109211228
- LOC109215187
- LOC109227203
- LOC109216915
- LOC109209370
- LOC109234394
- LOC109227506
- LOC109218635
- LOC109227348
- LOC109223189
- LOC109217193
- LOC109205180
- LOC109229309
- LOC109242330
- LOC109244674
- LOC109232419
- LOC109208884 (calcium-binding protein CML24-like)
- LOC109235519
- A4A49_05063
- LOC109210896 (ethylene-responsive transcription factor ABR1-like)
- LOC109213165
- LOC109205999 (zinc finger protein ZAT11-like)
- LOC109214945
- LOC109210629
- LOC109225143
- LOC109226596
- LOC109219205
- LOC109231276
- LOC109242543
- LOC109206241
- LOC109221161
- LOC109223303
- LOC109240119
- LOC109207832
- LOC109224023
- A4A49_30534
- LOC109243680
- LOC109210759 (proline-rich receptor-like protein kinase PERK9)
- LOC109241119 (protein SSUH2 homolog)
- LOC109223694
- LOC109240809
- LOC109235990
- LOC109227466
- LOC109214266
- LOC109215336
- LOC109225120
- LOC109220662 (SUN domain-containing ossification factor-like)
- LOC109211293
- LOC109213275
- LOC109244239
- LOC109207787
- LOC109221990
- LOC109223960
- LOC109225363
- LOC109226555
- LOC109235248
- LOC109234316
- LOC109217923
- LOC109206115
- LOC109232142
- LOC109209585
- A4A49_16627
- LOC109241554
- LOC109243022
- LOC109220509
- A4A49_07063
- LOC109216626
- LOC109242182
- LOC109227489 (SNAP25 homologous protein SNAP33-like)
- LOC109228783
- LOC109238253
- LOC109228847
- LOC109213167 (eukaryotic translation initiation factor 4B3)
- LOC109220452
- LOC109230824
- LOC109219210
- LOC109211883
- LOC109208027
- LOC109244569
- LOC109228995 (NAC domain-containing protein 72-like)
- LOC109244500
- LOC109228148 (uncharacterized LOC109228148)
- LOC109219976
- A4A49_01887
- LOC109224582 (ethylene-responsive transcription factor ERF019-like)
- LOC109232223
- LOC109210266
- LOC109212830
- LOC109230873
- LOC109221898
- LOC109205601
- LOC109220309 (polygalacturonase inhibitor-like)
- LOC109239378
- LOC109205332
- LOC109207549
- LOC109233329 (protein LURP-one-related 10-like)
- LOC109237963
- LOC109238053
- LOC109237063
- LOC109218988
- LOC109244843
- LOC109237027
- LOC109228879
- LOC109206921
- LOC109236506
- LOC109206102
- LOC109217212
- LOC109211363
- LOC109220439
- LOC109214999 (F-box protein SKIP23-like)
- LOC109216962
- LOC109209544
- LOC109216166
- LOC109238120
- LOC109234198
- LOC109229578
- A4A49_37911
- LOC109217862
- A4A49_35106
- LOC109233208
- LOC109242650
- LOC109213338
- LOC109229523
- LOC109226694
- LOC109221542
- LOC109244726
- LOC109232926
- LOC109210040
- LOC109239380
- LOC109243597
- LOC109216155
- LOC109205406
- LOC109223790
- LOC109237821
- LOC109210219
- LOC109231064
- LOC109226951
- LOC109236618
- LOC109229167
- LOC109234444
- LOC109233321
- LOC109225890
- LOC109226533
- LOC109242032
- LOC109216795
- LOC109223840
- LOC109217907
- LOC109227352
- LOC109206112
- LOC109229437
- LOC109235242
- LOC109243732
- LOC109239268
- A4A49_20861
- LOC109211111
- LOC109237959
- LOC109216500
- LOC109244380
- LOC109236239
- LOC109240888
- LOC109220608 (uncharacterized LOC109220608)
- LOC109215700 (UDP-glucuronate 4-epimerase 1-like)
- LOC109207072
- LOC109223905
- LOC109215378
- LOC109210211
- LOC109205508
- LOC109210768
- LOC109234386
- LOC109214521
- LOC109234006
- LOC109215578
- LOC109242104 (4-coumarate--CoA ligase-like 9)
- LOC109223439
- LOC109238725 (dehydration-responsive element-binding protein 1F-like)
- LOC109225623
- LOC109217230
- LOC109239381
- LOC109210085
- LOC109215410
- LOC109220264
- LOC109243820
- LOC109211362
- LOC109234245
- LOC109223730
- LOC109207035
- LOC109235609
- LOC109209784 (probable galacturonosyltransferase 15)
- LOC109230726
- LOC109236730
- LOC109211875
- LOC109209750
- LOC109215994 (peptidyl-prolyl cis-trans isomerase-like)
- LOC109230978
- LOC109210874
- LOC109205536 (uncharacterized LOC109205536)
- LOC109229650
- LOC109237040
- LOC109226457 (signal recognition particle receptor subunit alpha-like)
- LOC109210050
- LOC109221108
- LOC109205328 (ACT domain-containing protein ACR4-like)
- LOC109226791
- LOC109218122
- LOC109213596
- LOC109240271
- LOC109215000
- LOC109233325
- LOC109236242
- LOC109216756
- LOC109217447 (zinc finger A20 and AN1 domain-containing stress-associated protein 5-like)
- LOC109212715
- LOC109231334
- LOC109233126 (serine/threonine protein phosphatase 2A 57 kDa regulatory subunit B')
- LOC109209464
- LOC109223514
- LOC109230359
- LOC109243402
- LOC109208448
- LOC109210310
- LOC109231997
- LOC109213094
- LOC109208733
- LOC109206543
- LOC109238121
- LOC109217501
- LOC109242353
- LOC109213361
- LOC109227195
- LOC109225353
- LOC109210255
- LOC109210316
- LOC109222907
- LOC109212022
- LOC109242455
- LOC109228867
- LOC109242508
- LOC109224984
- LOC109207547
- LOC109207588 (probable galacturonosyltransferase-like 9)
- A4A49_08205
- LOC109232986
- LOC109227462
- LOC109213913
- LOC109205816
- LOC109205980
- LOC109207308
- LOC109235261
- LOC109216917
- LOC109240910
- LOC109227416
- LOC109229738
- LOC109223951
- LOC109237875
- LOC109232198
- LOC109236983
- LOC109207318
- LOC109237496 (kunitz trypsin inhibitor 2-like)
- LOC109240373 (cytochrome P450 81F3-like)
- LOC109232110 (phosphatidylinositol/phosphatidylcholine transfer protein SFH9)
- LOC109219127
- LOC109237659
- LOC109232128
- LOC109221174
- LOC109213039
- LOC109230874
- LOC109211215
- LOC109236412
- LOC109213164
- LOC109206536
- LOC109223617
- LOC109230974
- LOC109208474 (protein LURP-one-related 17-like)
- LOC109211409
- LOC109234028 (probable GTP diphosphokinase RSH2, chloroplastic)
- LOC109232395
- LOC109239778
- LOC109214701
- LOC109234579
- LOC109227124
- LOC109220858
- LOC109205788
- LOC109240329 (uncharacterized LOC109240329)
- LOC109208463
- HSFA3_1
- LOC109212106
- LOC109229511
- LOC109232924
- LOC109221292
- LOC109243565
- LOC109207504
- LOC109243772 (probable calcium-binding protein CML36)
- LOC109224712
- LOC109224945
- LOC109233370
- LOC109242769
- LOC109233996
- LOC109242277
- LOC109208093
- LOC109236171
- LOC109205219
- LOC109211701
- LOC109235135
- LOC109226690
- LOC109212436
- LOC109216368
- LOC109210240 (putative receptor-like protein kinase At4g00960)
- LOC109237384
- LOC109223999 (auxin-responsive protein IAA26-like)
- LOC109215317
- LOC109244749
- LOC109224048
- LOC109213246
- LOC109217799
- LOC109215936
- LOC109229231
- LOC109210969 (aspartyl protease family protein 2-like)
- LOC109205445
- LOC109216563
- LOC109242294
- LOC109243498
- LOC109242156
- LOC109210422
- LOC109205704
- LOC109237717
- LOC109219015
- LOC109226965
- LOC109229199
- LOC109216445
- LOC109224015
- LOC109243040
- LOC109206326
- LOC109244592
- LOC109231061
- LOC109229001
- LOC109229641
- LOC109229067
- LOC109209850
- LOC109215992
- LOC109234393
- LOC109223653
- LOC109216788
- LOC109210228
- LOC109217617
- LOC109214113
- LOC109235782
- LOC109242969
- LOC109205263
- LOC109234234
- LOC109234317
- LOC109211887
- LOC109220891
- LOC109227421
- LOC109211899
- LOC109238123 (probable methyltransferase PMT2)
- LOC109215754
- LOC109244743
- LOC109213260
- LOC109205274
- LOC109215692
- LOC109214042
- LOC109224072 (alpha-1,4-glucan-protein synthase [UDP-forming] 1)
- LOC109216817
- LOC109236413
- LOC109244176
- LOC109220879
- LOC109209358
- A4A49_31934
- LOC109212023
- LOC109225555
- LOC109223883
- LOC109237543
- LOC109219177 (uncharacterized LOC109219177)
- LOC109235598
- LOC109236197 (probable calcium-binding protein CML18)
- LOC109243923
- LOC109229413
- LOC109234009
- LOC109214839
- LOC109205701
- LOC109214264
- LOC109231324
- LOC109208870
- LOC109213526
- LOC109205529
- LOC109239377
- LOC109210803 (aspartyl protease family protein 2-like)
- LOC109212437
- LOC109216435
- LOC109214331 (heat shock cognate 70 kDa protein 2-like)
- LOC109223410
- LOC109237303 (glucan endo-1,3-beta-glucosidase-like)
- LOC109205693
- LOC109210518 (thioredoxin H-type 2)
- LOC109207039
- LOC109220788
- LOC109233501
- LOC109237489
- LOC109243166
- LOC109208363
- LOC109221091
- LOC109234455
- LOC109209842 (protein phosphatase 2C 37-like)
- LOC109211263
- LOC109229033
- LOC109232373 (squalene synthase)
- LOC109231274
- LOC109243868
- LOC109223721
- LOC109229331
- LOC109213547
- LOC109209361
- A4A49_37785
- LOC109242752
- LOC109235709
- LOC109239343
- LOC109219305
- LOC109215458
- LOC109210510
- LOC109224877
- LOC109234254
- LOC109230233 (copper transporter 1-like)
- LOC109237052
- LOC109232325
- LOC109229527
- LOC109232407
- LOC109219413
- LOC109233117
- LOC109226563
- LOC109212746
- LOC109243761
- LOC109207491
- LOC109210892
- LOC109226068 (proline dehydrogenase 2, mitochondrial-like)
- LOC109235613
- LOC109205450
- LOC109212851
- LOC109235360
- LOC109225599
- A4A49_22363
- LOC109244109
- LOC109213917
- LOC109205498
- LOC109242696
- LOC109235514
- LOC109244939
- LOC109241243
- LOC109237123
- LOC109241714
- LOC109219034
- LOC109206348
- LOC109205844
- LOC109225825
- LOC109209492
- LOC109216395
- LOC109223220
- LOC109232249
- LOC109235637 (protein STAY-GREEN, chloroplastic-like)
- A4A49_01244
- LOC109212119
- LOC109215849
- LOC109226911
- LOC109205201
- LOC109241417
- LOC109215424
- LOC109236732
- LOC109214931
- LOC109223513
- LOC109233299
- LOC109220193
- LOC109218476
- LOC109235253
- A4A49_57847
- LOC109215598
- LOC109213139
- LOC109224993
- LOC109238993
- LOC109206396
- LOC109233078
- LOC109216476
- LOC109209139
- LOC109240227
- LOC109208439
- LOC109234247
- LOC109231963
- LOC109215448
- COL5_0
- LOC109224828
- LOC109205805
- LOC109244302
- LOC109238571
- LOC109221149
- LOC109242355 (heat stress transcription factor C-1)
- A4A49_56436
- LOC109229155
- LOC109214882
- LOC109237919
- LOC109239857
- LOC109215599
- LOC109208753
- LOC109206872
- LOC109207431
- LOC109215289
- LOC109206023 (glutamine synthetase-like)
- LOC109212068
- LOC109239554
- LOC109224858
- LOC109228934
- LOC109238804
- LOC109217161
- LOC109211494
- LOC109236206
- LOC109244698
- LOC109207741 (zingipain-2-like)
- LOC109215866
- LOC109207496
- LOC109240142
- LOC109208015
- LOC109212929
- LOC109233099
- LOC109244663
- LOC109214507
- LOC109227375
- LOC109234402
- LOC109242724
- LOC109240515
- LOC109235257
- LOC109241837
- LOC109209289
- LOC109212798 (probable amino acid permease 7)
- LOC109239625
- LOC109244367
- LOC109230619
- LOC109226531
- LOC109218773
- LOC109208982
- LOC109220538
- LOC109214094
- LOC109238711
- LOC109233327
- LOC109243460
- LOC109231857
- LOC109224961
- LOC109213042
- LOC109237809
- LOC109220054
- LOC109206797
- LOC109208402
- LOC109242067
- LOC109213504
- LOC109211738
- LOC109205668
- LOC109243249
- LOC109233398 (cytochrome c oxidase subunit 6a, mitochondrial-like)
- LOC109229653
- A4A49_21823
- LOC109235165
- LOC109241399 (acyl-CoA-binding protein)
- LOC109211247
- LOC109219902 (polyadenylate-binding protein-interacting protein 8-like)
- LOC109216295
- LOC109227467
